Curated chemical-gene interactions, Comparative Toxicogenomics Database
Organism: Homo sapiens

Interactions in context:
- the compound inhibits the reaction [[6-fluorotestosterone co-treated with Norgestrel] binds to and results in increased activity of AR protein] (PMID 33049310)
- the compound binds to and results in increased activity of ESR1 protein (PMID 33049310)
- the compound binds to and results in increased activity of ESR2 protein (PMID 33049310)
- the compound binds to and results in increased activity of NR1I2 protein (PMID 33049310)
- the compound binds to and results in increased activity of PPARG protein (PMID 33049310)
- the compound binds to and results in increased activity of THRB protein (PMID 33049310)

Compound: 4,4'-dichlorodiphenyl sulfone (MeSH C034224)
